# Sulfoquinovose isomerase (yihS, b3880, UniProt P32140)

Organism: Escherichia coli K-12 MG1655
EC: 5.3.1.31
General function: organic cyclic compound catabolic process
Specific function: Catalyzes the isomerization of sulfoquinovose (SQ) to 6-deoxy-6-sulfo-D-fructose (SF). In vitro, can also catalyze the interconversion of mannose, fructose and glucose, or lyxose and xylulose, but has extremely low activity with glucose.

## Metabolites
6-Deoxy-6-sulfo-D-fructose; Sulfoquinovose

## Gene Ontology
Function: 6-sulfoquinovose(1-) catabolic process; identical protein binding; mannose isomerase activity; organic cyclic compound catabolic process; sulfoquinovose isomerase activity